Candidate Homo sapiens genes, from OCR of the figure and alias matching: CD44, HOXD10, RHOA, RHOC, XIAP, BCL2

Caption: HA-CD44 interaction promotes c-Src and Twist activation and miR-10b expression during tumor cell migration/invasion and chemoresistance: In the c-Src-Twist signaling pathway, HA binding to CD44 (step 1) activates c-Src kinase (step 2), which, in turn, induces Twist phosphorylation (step 3). Phosphorylated Twist then binds to the E-box elements of the mR-10b promoter (step 4), causing transcriptional activation (step 5) and miR-10b expression (step 6). The upregulation of miR-10b then reduces the expression of HOXD10 (the tumor suppressor protein) (step 7) and enhances RhoA/RhoC upregulation and ROK activation, as well as cytoskeleton reorganization) leading to tumor metastasis and cancer progression.
Paper: Matrix Hyaluronan Promotes Specific MicroRNA Upregulation Leading to Drug Resistance and Tumor Progression. Lilly Y. W. Bourguignon. Int J Mol Sci. 2016 Apr;17(4):517. PMC4848973, F5
Pathway figure: Matrix Hyaluronan Promotes Specific MicroRNA Upregulation Leading to Drug Resistance and Tumor Progression
